carboxymethylenebutenolidase (Putative carboxymethylenebutenolidase, ysgA, UniProt P56262)

Organism: Escherichia coli K-12
EC: 3.1.1.45

Function:
Involved in hydrolase activity. 4-carboxymethylenebut-2-en-4-olide + H(2)O = 4-oxohex-2-enedioate.

Reactions catalysed:
4-Fluoromuconolactone + Water => 2-Maleylacetate + hydrofluoric acid
5-Fluoromuconolactone + Water => 2-Maleylacetate + hydrofluoric acid